Enzyme: pyroglutamyl-peptidase I
EC 3.4.19.3
Class: Hydrolases > Acting on peptide bonds (peptidases) > Omega peptidases
Also called: 5-oxoprolyl-peptidase; pyrase; pyroglutamate aminopeptidase; pyroglutamyl aminopeptidase; L-pyroglutamyl peptide hydrolase; pyrrolidone-carboxyl peptidase; pyrrolidone-carboxylate peptidase; pyrrolidonyl peptidase; L-pyrrolidonecarboxylate peptidase; pyroglutamidase; pyrrolidonecarboxylyl peptidase

Reaction
  Release of an N-terminal pyroglutamyl group from a polypeptide, the second amino acid generally not being Pro

Comment
  A cysteine peptidase, known from bacteria, plants and animals. The enzyme from bacterial sources is used in protein sequencing, and is the type example of peptidase family C15.

Orthologs
  pyroglutamyl-peptidase (PGPEP1, pcp, K01304): human PGPEP1; Arabidopsis AT1G23440, AT1G56700

History
  EC 3.4.19.3 created 1972 as EC 3.4.11.8, transferred 1981 to EC 3.4.19.3, modified 1997

References
  Tsuru D et al. Pyroglutamyl-peptidase from Bacillus amyloliquefaciens. An improved purification method and some properties of the enzyme. Biochim Biophys Acta 791:117-122 (1984)
  Awade AC et al. Pyrrolidone carboxyl peptidase (Pcp): an enzyme that removes pyroglutamic acid (pGlu) from pGlu-peptides and pGlu-proteins. Proteins 20:34-51 (1994) PMID:7824521
  Patti JM et al. Isolation and characterization of pcp, a gene encoding a pyrrolidone carboxyl peptidase in Staphylococcus aureus. Gene 166:95-9 (1995) PMID:8529900
  Le Saux O et al. Mutational analysis of the active site of Pseudomonas fluorescens pyrrolidone carboxyl peptidase. J Bacteriol 178:3308-13 (1996) PMID:8655512
